microRNA: hsa-miR-769-3p
Species: Mus musculus
Database: miRTarBase
Content: experimentally tested microRNA to target interactions; genes are those of the organism named

Weak evidence from HITS-CLIP聽, PMID 24038734 (1):
Pxdn
